RHEA:76003: xanthurenate(out) + glutarate(in) = xanthurenate(in) + glutarate(out)

Left side:
- xanthurenate (outside): CHEBI:71201; formula C10H6NO4, charge -1; SMILES O=C([O-])c1cc(O)c2cccc(O)c2n1
- glutarate [glutarate(2−)] (inside): CHEBI:30921; formula C5H6O4, charge -2; SMILES O=C([O-])CCCC(=O)[O-]
Right side:
- xanthurenate (inside): CHEBI:71201; formula C10H6NO4, charge -1; SMILES O=C([O-])c1cc(O)c2cccc(O)c2n1
- glutarate [glutarate(2−)] (outside): CHEBI:30921; formula C5H6O4, charge -2; SMILES O=C([O-])CCCC(=O)[O-]
Reaction SMILES (left to right): O=C([O-])C1=N/C2=C(O)C=CC=C2/C(O)=C\1.O=C([O-])CCCC(=O)[O-]>>O=C([O-])C1=N/C2=C(O)C=CC=C2/C(O)=C\1.O=C([O-])CCCC(=O)[O-]
Status: approved, transport across a membrane, chemically balanced.
Specific form of: xanthurenate(out) + a dicarboxylate(in) = xanthurenate(in) + a dicarboxylate(out) (RHEA:76099)

Literature: PMID:15944205
